caffeine biosynthesis I

Organisms with evidence: Camellia taliensis, Camellia sinensis, Coffea canephora, Coffea arabica, Camellia sinensis
Source: PlantCyc 17.0

Identifier: PWY-5037
Pathway class: Caffeine Biosynthesis
Linked pathways: xanthosine -> purine nucleosides salvage II (plant)
Expected taxonomic range: Malvaceae; Rubiaceae; Theaceae
References: PMID 14977593, 14977590, 12746542, 11108716, 12860386, 12527364

Summary:
Caffeine, 1,3,7-trimethylxanthine, is one of the best known purine alkaloids and also the most abundant one in nature, followed by theobromine, the immediate precursor of caffeine (3,7-dimethylxanthine) [PMID 14977593]. Caffeine presents in high concentrations in many coffea plants and tea plants. It can accumulate up to 2% dry weight in seeds and young expanding leaves of Coffea arabica, and up to 3% dry weight in young leaves of tea (Camellia sinensis). The exact physiological role of endogenous purine alkaloids in plants is undetermined. Their hypothetic roles include being a defense chemical where high concentrations of caffeine accumulated in young leaves, fruits and flower buds help protect these soft tissues from predators, or being an autotoxic chemical where caffeine released from seed coats into the soil inhibits germination of other seeds. However there is little evidence supports the hypothesis. The depicted pathway herein illustrates the major route of caffeine biosynthesis, from xanthosine. It involves three SAM-dependent N-methyltransferase activities, namely xanthosine N-methyltransferase, 7-methylxanthine N-methyltransferase, and theobromine N-methyltransferase. 7-methylxanthosine synthase of coffee was shown have the specific xanthosine N-methyltransferase activity. It specifically converts xanthosine to 7-methylxanthosine (the first methylation step). XMP is not an effective substrate. Theobromine synthase has also been characterized from coffee which has the specific 7-methylxanthine N-methyltransferase activity. It converts 7-methylxanthine to theobromine (the second methylation step). Caffeine synthase has been characterized from both coffee and tea. Caffeine synthase is a dual function enzyme. It has both the 7-methylxanthine N-methyltransferase and the theobromine N-methyltransferase activities. It converts 7-methylxanthine to theobromine and theobromine to caffeine, the second and the third methylation steps. Immature fruits are the major sites of caffeine biosynthesis in coffee plants, where high levels of transcripts of genes encoding the three methyltransferation activities are also found [PMID 12746542]. Free purine nucleotides are the major resources of xanthosine. Xanthosine is derived from salvage of adenine and guanine nucleotides (see purine nucleosides salvage II (plant)). Newly synthesized IMP from de novo purine biosynthesis, and adenosine released from the SAM cycle (see S-adenosyl-L-methionine salvage II) may also be converted to xanthosine and enter the caffeine biosynthesis pathway. In addition to the major route, caffeine may also be synthesized via a few minor routes such as from 7-methylxanthine via paraxanthine (see caffeine biosynthesis II (via paraxanthine)).

Steps:
1. S-adenosyl-L-methionine + xanthosine => 7-methylxanthosine + S-adenosyl-L-homocysteine (EC 2.1.1.158; RXN-7596)
   enzyme: xanthosine:S-adenosylmethionine 7-N-methyltransferase [Coffea arabica], encoded by CaXMT1; evidence: PMID 12746542. Note: The recombinant CaXMT1 protein, derived from a cDNA clone isolated from immature fruits of coffee, specifically converts xanthosine to 7-methylxanthosine. XMP is not an effective substrate. The CaXMT1 gene is expressed in young and expanded leaves, flower buds, immature fruits, but not in mature fruits.
   enzyme: xanthosine:S-adenosyl-L-methionine 7-N-methyltransferase [Coffea arabica], encoded by CmXRS1; evidence: PMID 12860386. Note: The purified recombinant enzyme catalyzes the first N-methylation reaction in caffeine biosynthesis. It only has 7-N-methylation activity that converts xanthosine to 7-methylxanthosine. It does not have the 1-N- or 3-N-methylation activity. XMP is not an effective substrate. The coffee CmXRS1 gene is expressed in developing endosperms, young leaves, and flower buds. The strongest expression was found in the developing endosperm.
2. 7-methylxanthosine + H2O => D-ribofuranose + 7-methylxanthine + H+ (EC 3.2.2.25; RXN-7597)
   enzyme: 7-methylxanthosine hydrolase [Camellia sinensis], gene not recorded (protein N-methyl nucleosidase); inhibited by EDTA, 7-methylxanthine. Note: The partially purified tea N-methyl nucleosidase hydrolyzes 7-methylxanthosine to 7-methylxanthine. It has broad substrate specificities and effectively hydrolyzes 3- and 7-methylpurines, including 3-methyladenosine p-toluenesulfonate, 7-methylguanosine, 3- and 7-methylinosine, 3- and 7-methylxanthosine.
3. S-adenosyl-L-methionine + 7-methylxanthine => H+ + theobromine + S-adenosyl-L-homocysteine (EC 2.1.1.159; RXN-7598)
   enzyme: 7-methylxanthine:S-adenosyl-L-methionine 3-N-methyltransferase [Coffea arabica], encoded by CCS1; evidence: PMID 12527364. Note: Seven cDNA clones of tentative caffeine synthase were isolated from coffee. They share very high homology among themselves (over 80% identity on the amino acid level), but low homology (40%) with the tea caffeine synthase TCS1, known sequences of salicylic acid carboxyl methyltransferase, benzoic acid carboxyl methyltransferase, and jasmonic acid carboxyl methyltransferase. The tissue-specific expression patterns and transcript intensities of these tentative coffee caffeine synthase genes vary, but they are all expressed in young leaves, developing endosperms, and flower buds. The recombinant CCS1, in the protein's native form, shows dual methylation activities that can convert 7-methylxanthine to theobromine and theobromine to caffeine. In addition, the enzyme also uses paraxanthine as an effective substrate and converts it to caffeine.
   enzyme: 7-methylxanthine:S-adenosyl-L-methione 3-N-methyltransferase [Coffea arabica], encoded by CaMXMT1; evidence: PMID 11108716. Note: The recombinant CaMXMT1 protein has substrate specificity almost exclusively towards 7-methylxanthine. It has low activity towards paraxanthine, and no activity towards xanthosine, XMP, or theobromine.
   enzyme: 7-methylxanthine:S-adenosyl-L-methionine 3-N-methyltransferase [Coffea arabica], encoded by CaMXMT2
   enzyme: 7-methylxanthine:S-adenosyl-L-methionine 3-N-methyltransferase [Camellia sinensis], gene not recorded (protein caffeine synthase); evidence: PMID 10364410. Note: The caffeine synthase purified from young tea leaves has 3-N- and 1-N-methyltransferase activities. It has high activities towards 7-methylxanthine and paraxanthine, and lower activities towards theobromine and 3-methylxanthine. It has no enzyme activity towards xanthosine or XMP. The native enzyme is a monomer.
   enzyme: 7-methylxanthine:S-adenosyl-L-methionine 3-N-methyltransferase [Coffea arabica], encoded by CaDXMT1; evidence: PMID 12746542. Note: The recombinant CaDXMT1 catalyzes the conversion of 7-methylxansine to theobromine and theobromine to caffeine. In addition, CaDXMT1 also converts paraxanthine to caffeine. Paraxanthine appears to be the most preferred substrate. XMP is not an effective substrate. CaDXMT1 is predominantly expressed in immature fruits of coffee.
   enzyme: 7-methylxanthine:S-adenosyl-L-methionine 3-N-methyltransferase [Camellia sinensis], encoded by TCS1; evidence: PMID 10984041. Note: The recombinant TCS1 protein has high activities towards 7-methylxanthine and paraxanthine, and low activities towards theobromine and 1-methylxanthine. No enzyme activity was detected with xanthosine.
4. S-adenosyl-L-methionine + theobromine => H+ + caffeine + S-adenosyl-L-homocysteine (EC 2.1.1.160; RXN-7599)
   enzyme: theobromine:S-adenosyl-L-methionine 1-N-methyltransferase [Coffea arabica], encoded by CCS1; evidence: PMID 12527364. Note: Seven cDNA clones of tentative caffeine synthase were isolated from coffee. They share very high homology among themselves (over 80% identity on the amino acid level), but low homology (40%) with the tea caffeine synthase TCS1, known sequences of salicylic acid carboxyl methyltransferase, benzoic acid carboxyl methyltransferase, and jasmonic acid carboxyl methyltransferase. The tissue-specific expression patterns and transcript intensities of these tentative coffee caffeine synthase genes vary, but they are all expressed in young leaves, developing endosperms, and flower buds. The recombinant CCS1, in the protein's native form, shows dual methylation activities that can convert 7-methylxanthine to theobromine and theobromine to caffeine. In addition, the enzyme also uses paraxanthine as an effective substrate and converts it to caffeine.
   enzyme: theobromine:S-adenosyl-L-methionine 1-N-methyltransferase [Camellia sinensis], gene not recorded (protein caffeine synthase); evidence: PMID 10364410. Note: The caffeine synthase purified from young tea leaves has 3-N- and 1-N-methyltransferase activities. It has high activities towards 7-methylxanthine and paraxanthine, and lower activities towards theobromine and 3-methylxanthine. It has no enzyme activity towards xanthosine or XMP. The native enzyme is a monomer.
   enzyme: theobromine:S-adenosyl-L-methionine 1-N-methyltransferase [Coffea arabica], encoded by CaDXMT1; evidence: PMID 12746542. Note: The recombinant CaDXMT1 catalyzes the conversion of 7-methylxansine to theobromine and theobromine to caffeine. In addition, CaDXMT1 also converts paraxanthine to caffeine. Paraxanthine appears to be the most preferred substrate. XMP is not an effective substrate. CaDXMT1 is predominantly expressed in immature fruits of coffee.
   enzyme: theobromine:S-adenosyl-L-methionine 1-N-methyltransferase [Camellia sinensis], encoded by TCS1; evidence: PMID 10984041. Note: The recombinant TCS1 protein has high activities towards 7-methylxanthine and paraxanthine, and low activities towards theobromine and 1-methylxanthine. No enzyme activity was detected with xanthosine.

Genes (7): CaXMT1, CmXRS1, CCS1, CaMXMT1, CaMXMT2, CaDXMT1, TCS1
